Regulator: ACOT8
Type: protein
Organism: Homo sapiens
Identifier: O14734
Protein name: Acyl-coenzyme A thioesterase 8

Targets:
1. ACOT8 up-regulates the quantity of coenzyme A(4-) (small molecule) by chemical modification. PMID 33148467
2. ACOT8 up-regulates the quantity of glutarate(2-) (small molecule) by chemical modification. PMID 33148467
3. ACOT8 down-regulates the quantity of glutaryl-CoA(5-) (small molecule) by chemical modification. PMID 33148467
4. ACOT8 down-regulates the quantity of succinyl-CoA(5-) (small molecule) by chemical modification. PMID 33148467